Regulated entity: NLI/Lmx1.1/Isl1
Type: complex
Organism: Homo sapiens
Identifier: SIGNOR-C103
Members: ISL1, LMX1A, CTDSP1

Curated causal relations that act on it:
- CTDSP1 (Carboxy-terminal domain RNA polymerase II polypeptide A small phosphatase 1) is a component of NLI/Lmx1.1/Isl1 (complex).
  Evidence (PMID 9452425; Homo sapiens, HEK-293 cell): Interactions between LIM transcription factors were also evaluated in vivo. Cotransfected FLAG-Lmx1.1 and HA-Isl1 were capable of interacting. the NLI-dependent interaction observed between Isl1 and Lmx1.1 is likely to represent a physiologically significant complex found in the endocrine cells of the pancreas.
- ISL1 (Insulin gene enhancer protein ISL-1) is a component of NLI/Lmx1.1/Isl1 (complex).
  Evidence (PMID 9452425; Homo sapiens): Interactions between LIM transcription factors were also evaluated in vivo. Cotransfected FLAG-Lmx1.1 and HA-Isl1 were capable of interacting. the NLI-dependent interaction observed between Isl1 and Lmx1.1 is likely to represent a physiologically significant complex found in the endocrine cells of the pancreas.
- LMX1A (LIM homeobox transcription factor 1-alpha) is a component of NLI/Lmx1.1/Isl1 (complex).
  Evidence (PMID 9452425; Homo sapiens, HEK-293 cell): Interactions between LIM transcription factors were also evaluated in vivo. Cotransfected FLAG-Lmx1.1 and HA-Isl1 were capable of interacting. the NLI-dependent interaction observed between Isl1 and Lmx1.1 is likely to represent a physiologically significant complex found in the endocrine cells of the pancreas.